Compound: (R,S)-Norreticuline
KEGG compound C12329
Also called: Norreticuline

[Properties]
Formula: C18H21NO4
Exact mass: 315.1471
Mol weight: 315.3636

[Cross-references]
PubChem: 582719
ChEBI: 46816
NIKKAJI: J306.166C
